MNXR185037: reaction in the MetaNetX namespace

Reaction: 5 D-galactofuranose (MNXM507472) + Aspergilus-galactomannan-core (MNXM744356) = Galactofuranosemannans (MNXM744287) + 5 H2O (WATER)
Mass and charge balanced.
Compounds:
- D-galactofuranose (MNXM507472; chebi:143624), C6H12O6, charge 0, SMILES OC[C@@H](O)[C@@H]1OC(O)[C@H](O)[C@H]1O
- Aspergilus-galactomannan-core (MNXM744356; seedM:cpd37099), C48H80O41*2, charge 0, SMILES [*]OC[C@H]1O[C@@H](O[C@@H]2[C@H](O[C@@H]3[C@H](O[C@H]4[C@H](O)[C@H](O)[C@H](OC[C@H]5O[C@@H](O[C@@H]6[C@H](O[C@@H]7[C@H](O[C@H]8[C@H](O)[C@H](O)[C@H](O[*])O[C@@H]8CO)O[C@H](CO)[C@@H](O)[C@@H]7O)O[C@H](CO)[C@@H](O)[C@@H]6O)[C@@H](O)[C@@H](O)[C@@H]5O)O[C@@H]4CO)O[C@H](CO)[C@@H](O)[C@@H]3O)O[C@H](CO)[C@@H](O)[C@@H]2O)[C@@H](O)[C@@H](O)[C@@H]1O
- Galactofuranosemannans (MNXM744287; seedM:cpd36701), C78H130O66*2, charge 0, SMILES [*]OC[C@H]1O[C@@H](O[C@@H]2[C@H](O[C@@H]3[C@H](O[C@H]4[C@H](O)[C@H](O)[C@H](OC[C@H]5O[C@@H](O[C@@H]6[C@H](O[C@@H]7[C@H](O[C@H]8[C@H](O)[C@H](O)[C@H](O[*])O[C@@H]8CO)O[C@H](CO)[C@@H](O)[C@@H]7O)O[C@H](CO)[C@@H](O)[C@@H]6O)[C@@H](O[C@@H]6O[C@@H]([C@@H](CO)O[C@@H]7O[C@@H]([C@@H](CO)O[C@@H]8O[C@@H]([C@@H](CO)O[C@@H]9O[C@@H]([C@@H](CO)O[C@@H]%10O[C@@H]([C@H](O)CO)[C@H](O)[C@H]%10O)[C@H](O)[C@H]9O)[C@H](O)[C@H]8O)[C@H](O)[C@H]7O)[C@H](O)[C@H]6O)[C@@H](O)[C@@H]5O)O[C@@H]4CO)O[C@H](CO)[C@@H](O)[C@@H]3O)O[C@H](CO)[C@@H](O)[C@@H]2O)[C@@H](O)[C@@H](O)[C@@H]1O
- H2O (WATER; mnx:WATER), H2O, charge 0, SMILES [H]O[H]
EC numbers: 3.2.1.M10

The same reaction in each source database:
- ModelSEED rxn43240: 5 H2O + Galactofuranosemannans = 5 D-galactofuransoe + Aspergilus-galactomannan-core
